GKN3P (Homo sapiens): relations recorded in Comparative Toxicogenomics Database

GKN3P is affected by S-(1,2-dichlorovinyl)-L-cysteine [PMID 35811015]; lipopolysaccharide [PMID 35811015].